CPD-17918 (cpd37212) in ModelSEED biochemistry

formula C32H51N4O11PRS, charge -2; SMILES *[NH2+][C@@H](COP(=O)([O-])OCC(C)(C)[C@@H](O)C(=O)NCCC(=O)NCCSC(=O)[C@H](Cc1ccccc1)NC(=O)[C@H](C(C)C)N(C)C(=O)[C@H](O)C(C)CC)C(*)=O

Synonyms: an R-2-hydroxy-3-methylpentanoate-methylvaline-phenylalanyl-[acp]; an R-Hmp-MeVal-Phe-ACP; an R-Hmp-MeVal-Phe-[acp]

MetaCyc CPD-17918

Formed in:
- ATP + L-Phenylalanine + CPD-17917 <=> PPi + AMP + H+ + CPD-17918 (rxn44746)
Consumed in:
- ATP + S-Adenosyl-L-methionine + L-Phenylalanine + CPD-17918 <=> PPi + AMP + S-Adenosyl-homocysteine + 2 H+ + CPD-17919 (rxn46798)